SynGO synapse annotation of Ephb2
Organism: Mus musculus
Type: Gene Ontology causal activity model
Rationale: EphB2 is a transmembrane protein of the plasma membrane. In figure 4B, the authors "...purified the synaptosomes of hippocampal tissues and found that Lnx1 could be pulled down by EphB2 antibodies from PSD but not non-PSD fractions...". Thus, antibodies against EphB2 immunoprecipitate the endogenous protein from synaptic fractions. EphB2 is not itself a component of the post-synaptic density (PSD) but interacts with a protein that is at the PSD. In figure 4E, the authors demonstrate "...colocalization of Lnx1 and EphB2 in CA3 pyramidal neurons, immunostaining was used in hippocampal sections and superresolution imaging with stimulated emission depletion (STED) techniques were performed to visualize the localization of these proteins. The STED imaging resolved discrete puncta containing both Lnx1 and EphB2 around the membrane of CA3 neurons". Thus, antibodies against EphB2 co-localize on the membrane of CA3 neurons with a known component of the post-synapse. 18/01/2021 Dnyanada: P54763 (EPHB2_MOUSE) demonstrates the transmembrane and topological domains of the EPHB2 protein. SynGO ID: 256 also annotates EphB2 to the term "integral component of postsynaptic membrane" using immunoEM data.. Experimental description: in regards to Fig. 4B, from the figure legend, "Coimmunoprecipitation of Lnx1 and EphB1/2 in synaptosomes of hippocampus. Lnx1 was pulled down by EphB2 antibody from PSD fraction of either WT or EphB2K661R/K661R mice". In regards to Fig. 4E, from the figure legend, "Colocalization of Lnx1 and EphB2 (arrowheads in the right panels) in CA3 pyramidal cell layer (arrow in the left panel) were determined by immunostaining in PW3 WT mice".

Annotated activities:
1. activity of Ephb2 [cell fractionation, direct assay, immunodetection assay, super-resolution microscopy: PMID 30185604]
   occurs in: postsynaptic membrane (part of hippocampal mossy fiber to CA3 synapse) [PMID 30185604]

2. activity of Ephb2 [cell fractionation, direct assay, immunodetection assay, super-resolution microscopy: PMID 30185604]
   occurs in: postsynaptic membrane (part of hippocampal formation) [PMID 30185604]

Gene products: Ephb2